epidermal growth factor-like protein 7/8
KEGG ortholog K24465
Symbol: EGFL7_8

[Functional classification]
KEGG Orthology (KO) > Brite Hierarchies > Protein families: signaling and cellular processes > Domain-containing proteins not elsewhere classified
Domain-containing proteins not elsewhere classified > EGF-like domain-containing proteins > hEGF / cEGF domain-containing proteins

[Genes in model organisms]
Homo sapiens (human): EGFL7, EGFL8
Mus musculus (house mouse): Egfl7, Egfl8
Drosophila melanogaster (fruit fly): slow
Rattus norvegicus (rat): Egfl7, Egfl8
Danio rerio (zebrafish): egfl7

[References]
Nikolic I et al. EGFL7 ligates alphavbeta3 integrin to enhance vessel formation. Blood 121:3041-50 (2013) doi:10.1182/blood-2011-11-394882
Wu F et al. Down-regulation of EGFL8: a novel prognostic biomarker for patients with colorectal cancer. Anticancer Res 31:2249-54 (2011)
